Target: TPM4
Organism: Homo sapiens
Identifier: P67936
Protein name: Tropomyosin alpha-4 chain

Regulation collected from pathway and interaction resources:
- AR (Androgen receptor) regulates transcription of TPM4 [HTRIdb; PMID 20610535]
- E2F4 (Transcription factor E2F4) regulates transcription of TPM4 [HTRIdb; PMID 17531812]
- FOXP3 (Forkhead box protein P3) regulates transcription of TPM4 [HTRIdb; PMID 20554955]
- NR1I2 (Nuclear receptor subfamily 1 group I member 2) induces transcription of TPM4 [HTRI, HTRIdb, DoRothEA confidence D; PMID 19129222]
- hsa-miR-1-3p targets the mRNA of TPM4 [miRecords; PMID 15685193]
- Binding partners, no direction known: PACSIN1 [SPIKE; PMID 20936779]; TPM3 [HINT, HuRI, IntAct; PMID 33961781, 32296183]; TRIP6 [HPRD, SPIKE; PMID 11782456, 16713569]

Intercellular roles and location: ecm, intracellular